fas signaling pathway (cd95)
Signed pathway graph from BioCarta. Organism: Homo sapiens.
Genes (17): CASP3, CASP7, CASP8, DAXX, FADD, FAF1, FAS, FASLG, MAP2K4, MAP3K1, MAP3K7, MAPK8, PAK1, PAK2, PRKDC, PTPN13, RB1

- I-FLICE/RIP2 activates or gives rise to (+) FAS L/FAS/DAXX/FADD/FAF1/Caspase 10
- I-FLICE/RIP2 inhibits (-) CASP8 0-0
- PAK1 activates or gives rise to (+) PAK2 (cleaved) 0-0; PAK1 (cleaved) 0-0
- PAK2 activates or gives rise to (+) PAK2 (cleaved) 0-0; PAK1 (cleaved) 0-0
- PAK2 (cleaved) 0-0 activates or gives rise to (+) MAP3K1
- PTPN13 inhibits (-) CASP8 0-0
- CASP3 activates or gives rise to (+) CASP3 0-0
- CASP7 activates or gives rise to (+) CASP7 0-0
- CASP8 activates or gives rise to (+) CASP8 0-0
- CASP8 0-0 activates or gives rise to (+) CASP7 0-0; CASP3 0-0
- CASP3 0-0 activates or gives rise to (+) RB1 (cleaved) 0-0; PAK1 (cleaved) 0-0; PRKDC (cleaved) 0-0
- PAK1 (cleaved) 0-0 activates or gives rise to (+) MAP3K1
- MAP3K1 activates or gives rise to (+) MAP2K4; MAP3K1 (cleaved) 0-0
- FAS/DAXX/FADD/Caspase 10/FAS L is a complex of FAS/DAXX/FADD/Caspase 10, FASLG
- FAS L/FAS/DAXX/FADD/FAF1/Caspase 10 is a complex of PTPN13, FAS/DAXX/FADD/Caspase 10/FAS L, FAF1
- FAS L/FAS/DAXX/FADD/FAF1/Caspase 10 activates or gives rise to (+) CASP7 0-0; MAP2K4
- CASP7 0-0 activates or gives rise to (+) MAP3K1 (cleaved) 0-0
- PRKDC activates or gives rise to (+) PRKDC (cleaved) 0-0
- RB1 activates or gives rise to (+) RB1 (cleaved) 0-0
- ceramide activates or gives rise to (+) MAP3K7
- MAP3K7 activates or gives rise to (+) MAP2K4
- MAP2K4 activates or gives rise to (+) MAPK8